One subsystem of iLB1027_lipid, a genome-scale metabolic model of Phaeodactylum tricornutum CCAP 1055/1: 1121 reactions and 6 genes (part 2 of 11).

107. Phospholipid: diacylglycerol acyltransferase (16:1(9Z)/14:0/18:3(6Z,9Z,12Z))
   1,2-Diacyl-sn-glycerol(16:1(9Z)/14:0) + Phosphatidylcholine(14:0/18:3(6Z,9Z,12Z)) -> 1-14:0-2-lysophosphatidylcholine + Triacylglycerol (16:1(9Z)/14:0/18:3(6Z,9Z,12Z))  (cytosol)
   Genes: PHATRDRAFT_49702

108. Phospholipid: diacylglycerol acyltransferase (16:1(9Z)/14:0/18:3(6Z,9Z,12Z))
   1,2-Diacyl-sn-glycerol(16:1(9Z)/14:0) + Phosphatidylcholine(16:0/18:3(6Z,9Z,12Z)) -> 1-16:0-2-lysophosphatidylcholine + Triacylglycerol (16:1(9Z)/14:0/18:3(6Z,9Z,12Z))  (cytosol)
   Genes: PHATRDRAFT_49702

109. Phospholipid: diacylglycerol acyltransferase (16:1(9Z)/14:0/18:3(6Z,9Z,12Z))
   1,2-Diacyl-sn-glycerol(16:1(9Z)/14:0) + Phosphatidylcholine(16:1(9Z)/18:3(6Z,9Z,12Z)) -> 1-16:1(9Z)-2-lysophosphatidylcholine + Triacylglycerol (16:1(9Z)/14:0/18:3(6Z,9Z,12Z))  (cytosol)
   Genes: PHATRDRAFT_49702

110. Phospholipid: diacylglycerol acyltransferase (16:1(9Z)/14:0/18:3(6Z,9Z,12Z))
   1,2-Diacyl-sn-glycerol(16:1(9Z)/14:0) + Phosphatidylcholine(18:0/18:3(6Z,9Z,12Z)) -> 1-18:0-2-lysophosphatidylcholine + Triacylglycerol (16:1(9Z)/14:0/18:3(6Z,9Z,12Z))  (cytosol)
   Genes: PHATRDRAFT_49702

111. Phospholipid: diacylglycerol acyltransferase (16:1(9Z)/14:0/18:3(6Z,9Z,12Z))
   1,2-Diacyl-sn-glycerol(16:1(9Z)/14:0) + Phosphatidylcholine(18:2(9Z,12Z)/18:3(6Z,9Z,12Z)) -> 1-18:2(9Z,12Z)-2-lysophosphatidylcholine + Triacylglycerol (16:1(9Z)/14:0/18:3(6Z,9Z,12Z))  (cytosol)
   Genes: PHATRDRAFT_49702

112. Phospholipid: diacylglycerol acyltransferase (14:0/20:4(5Z,8Z,11Z,14Z)/16:1(9Z))
   1,2-Diacyl-sn-glycerol(14:0/20:4(5Z,8Z,11Z,14Z)) + Phosphatidylcholine(22:6(4Z,7Z,10Z,13Z,16Z,19Z)/16:1(9Z)) -> 1-22:6(4Z,7Z,10Z,13Z,16Z,19Z)-2-lysophosphatidylcholine + Triacylglycerol (14:0/20:4(5Z,8Z,11Z,14Z)/16:1(9Z))  (cytosol)
   Genes: PHATRDRAFT_49702

113. Phospholipid: diacylglycerol acyltransferase (14:0/20:4(5Z,8Z,11Z,14Z)/16:1(9Z))
   1,2-Diacyl-sn-glycerol(14:0/20:4(5Z,8Z,11Z,14Z)) + Phosphatidylcholine(18:2(9Z,12Z)/16:1(9Z)) -> 1-18:2(9Z,12Z)-2-lysophosphatidylcholine + Triacylglycerol (14:0/20:4(5Z,8Z,11Z,14Z)/16:1(9Z))  (cytosol)
   Genes: PHATRDRAFT_49702

114. Phospholipid: diacylglycerol acyltransferase (14:0/20:4(5Z,8Z,11Z,14Z)/16:1(9Z))
   1,2-Diacyl-sn-glycerol(14:0/20:4(5Z,8Z,11Z,14Z)) + Phosphatidylethanolamine(14:0/16:1(9Z)) -> 1-Acyl-sn-glycero-3-phosphoethanolamine (n-C14:0) + Triacylglycerol (14:0/20:4(5Z,8Z,11Z,14Z)/16:1(9Z))  (cytosol)
   Genes: PHATRDRAFT_49702

115. Phospholipid: diacylglycerol acyltransferase (16:1(9Z)/14:0/18:3(6Z,9Z,12Z))
   1,2-Diacyl-sn-glycerol(16:1(9Z)/14:0) + Phosphatidylcholine(18:1(9Z)/18:3(6Z,9Z,12Z)) -> 1-18:1(9Z)-2-lysophosphatidylcholine + Triacylglycerol (16:1(9Z)/14:0/18:3(6Z,9Z,12Z))  (cytosol)
   Genes: PHATRDRAFT_49702

116. Phospholipid: diacylglycerol acyltransferase (16:1(9Z)/14:0/18:3(6Z,9Z,12Z))
   1,2-Diacyl-sn-glycerol(16:1(9Z)/14:0) + Phosphatidylcholine(20:5(5Z,8Z,11Z,14Z,17Z)/18:3(6Z,9Z,12Z)) -> 1-20:5(5Z,8Z,11Z,14Z,17Z)-2-lysophosphatidylcholine + Triacylglycerol (16:1(9Z)/14:0/18:3(6Z,9Z,12Z))  (cytosol)
   Genes: PHATRDRAFT_49702

117. Phospholipid: diacylglycerol acyltransferase (14:0/20:4(5Z,8Z,11Z,14Z)/16:1(9Z))
   1,2-Diacyl-sn-glycerol(14:0/20:4(5Z,8Z,11Z,14Z)) + Phosphatidylethanolamine(16:0/16:1(9Z)) -> 1-Acyl-sn-glycero-3-phosphoethanolamine (n-C16:0) + Triacylglycerol (14:0/20:4(5Z,8Z,11Z,14Z)/16:1(9Z))  (cytosol)
   Genes: PHATRDRAFT_49702

118. Phospholipid: diacylglycerol acyltransferase (14:0/20:4(5Z,8Z,11Z,14Z)/16:1(9Z))
   1,2-Diacyl-sn-glycerol(14:0/20:4(5Z,8Z,11Z,14Z)) + Phosphatidylethanolamine (dihexadec-9enoyl, n-C16:1) -> 1-Acyl-sn-glycero-3-phosphoethanolamine (n-C16:1) + Triacylglycerol (14:0/20:4(5Z,8Z,11Z,14Z)/16:1(9Z))  (cytosol)
   Genes: PHATRDRAFT_49702

119. Phospholipid: diacylglycerol acyltransferase (14:0/20:4(5Z,8Z,11Z,14Z)/16:1(9Z))
   1,2-Diacyl-sn-glycerol(14:0/20:4(5Z,8Z,11Z,14Z)) + Phosphatidylethanolamine(18:0/16:1(9Z)) -> 1-Acyl-sn-glycero-3-phosphoethanolamine (n-C18:0) + Triacylglycerol (14:0/20:4(5Z,8Z,11Z,14Z)/16:1(9Z))  (cytosol)
   Genes: PHATRDRAFT_49702

120. Phospholipid: diacylglycerol acyltransferase (14:0/20:4(5Z,8Z,11Z,14Z)/16:1(9Z))
   1,2-Diacyl-sn-glycerol(14:0/20:4(5Z,8Z,11Z,14Z)) + Phosphatidylethanolamine(18:1(9Z)/16:1(9Z)) -> 1-Acyl-sn-glycero-3-phosphoethanolamine (n-C18:1) + Triacylglycerol (14:0/20:4(5Z,8Z,11Z,14Z)/16:1(9Z))  (cytosol)
   Genes: PHATRDRAFT_49702

121. Phospholipid: diacylglycerol acyltransferase (16:1(9Z)/14:0/18:3(6Z,9Z,12Z))
   1,2-Diacyl-sn-glycerol(16:1(9Z)/14:0) + Phosphatidylcholine(22:6(4Z,7Z,10Z,13Z,16Z,19Z)/18:3(6Z,9Z,12Z)) -> 1-22:6(4Z,7Z,10Z,13Z,16Z,19Z)-2-lysophosphatidylcholine + Triacylglycerol (16:1(9Z)/14:0/18:3(6Z,9Z,12Z))  (cytosol)
   Genes: PHATRDRAFT_49702

122. Phospholipid: diacylglycerol acyltransferase (16:1(9Z)/14:0/18:3(6Z,9Z,12Z))
   1,2-Diacyl-sn-glycerol(16:1(9Z)/14:0) + Phosphatidylethanolamine(14:0/18:3(6Z,9Z,12Z)) -> 1-Acyl-sn-glycero-3-phosphoethanolamine (n-C14:0) + Triacylglycerol (16:1(9Z)/14:0/18:3(6Z,9Z,12Z))  (cytosol)
   Genes: PHATRDRAFT_49702

123. Phospholipid: diacylglycerol acyltransferase (18:1(9Z)/16:0/16:0)
   1,2-Diacyl-sn-glycerol (1-(9Z)-octadecenoyl,2-hexadecanoyl, 18:1(9Z)/16:0) + Phosphatidylethanolamine(14:0/16:0) -> 1-Acyl-sn-glycero-3-phosphoethanolamine (n-C14:0) + Triacylglycerol (18:1(9Z)/16:0/16:0)  (cytosol)
   Genes: PHATRDRAFT_49702

124. Phospholipid: diacylglycerol acyltransferase (18:1(9Z)/16:0/16:0)
   1,2-Diacyl-sn-glycerol (1-(9Z)-octadecenoyl,2-hexadecanoyl, 18:1(9Z)/16:0) + Phosphatidylethanolamine (dihexadecanoyl, n-C16:0) -> 1-Acyl-sn-glycero-3-phosphoethanolamine (n-C16:0) + Triacylglycerol (18:1(9Z)/16:0/16:0)  (cytosol)
   Genes: PHATRDRAFT_49702

125. Phospholipid: diacylglycerol acyltransferase (18:1(9Z)/16:0/16:0)
   1,2-Diacyl-sn-glycerol (1-(9Z)-octadecenoyl,2-hexadecanoyl, 18:1(9Z)/16:0) + Phosphatidylethanolamine(16:1(9Z)/16:0) -> 1-Acyl-sn-glycero-3-phosphoethanolamine (n-C16:1) + Triacylglycerol (18:1(9Z)/16:0/16:0)  (cytosol)
   Genes: PHATRDRAFT_49702

126. Phospholipid: diacylglycerol acyltransferase (14:0/20:4(5Z,8Z,11Z,14Z)/16:1(9Z))
   1,2-Diacyl-sn-glycerol(14:0/20:4(5Z,8Z,11Z,14Z)) + Phosphatidylethanolamine(20:5(5Z,8Z,11Z,14Z,17Z)/16:1(9Z)) -> 1-20:5(5Z,8Z,11Z,14Z,17Z)-2-lysophosphatidylethanolamine + Triacylglycerol (14:0/20:4(5Z,8Z,11Z,14Z)/16:1(9Z))  (cytosol)
   Genes: PHATRDRAFT_49702

127. Phospholipid: diacylglycerol acyltransferase (14:0/20:4(5Z,8Z,11Z,14Z)/16:1(9Z))
   1,2-Diacyl-sn-glycerol(14:0/20:4(5Z,8Z,11Z,14Z)) + Phosphatidylethanolamine(22:6(4Z,7Z,10Z,13Z,16Z,19Z)/16:1(9Z)) -> 1-22:6(4Z,7Z,10Z,13Z,16Z,19Z)-2-lysophosphatidylethanolamine + Triacylglycerol (14:0/20:4(5Z,8Z,11Z,14Z)/16:1(9Z))  (cytosol)
   Genes: PHATRDRAFT_49702

128. Phospholipid: diacylglycerol acyltransferase (14:0/20:4(5Z,8Z,11Z,14Z)/16:1(9Z))
   1,2-Diacyl-sn-glycerol(14:0/20:4(5Z,8Z,11Z,14Z)) + Phosphatidylethanolamine(18:2(9Z,12Z)/16:1(9Z)) -> 1-18:2(9Z,12Z)-2-lysophosphatidylethanolamine + Triacylglycerol (14:0/20:4(5Z,8Z,11Z,14Z)/16:1(9Z))  (cytosol)
   Genes: PHATRDRAFT_49702

129. Phospholipid: diacylglycerol acyltransferase (18:1(9Z)/16:1(9Z)/18:1(9Z))
   1,2-Diacyl-sn-glycerol (1-(9Z)-octadecenoyl,2-(9Z)-hexadecenoyl, 18:1(9Z)/16:1(9Z)) + Phosphatidylcholine(14:0/18:1(9Z)) -> 1-14:0-2-lysophosphatidylcholine + Triacylglycerol (18:1(9Z)/16:1(9Z)/18:1(9Z))  (cytosol)
   Genes: PHATRDRAFT_49702

130. Phospholipid: diacylglycerol acyltransferase (18:1(9Z)/16:0/16:0)
   1,2-Diacyl-sn-glycerol (1-(9Z)-octadecenoyl,2-hexadecanoyl, 18:1(9Z)/16:0) + Phosphatidylethanolamine(18:0/16:0) -> 1-Acyl-sn-glycero-3-phosphoethanolamine (n-C18:0) + Triacylglycerol (18:1(9Z)/16:0/16:0)  (cytosol)
   Genes: PHATRDRAFT_49702

131. Phospholipid: diacylglycerol acyltransferase (18:1(9Z)/16:1(9Z)/18:1(9Z))
   1,2-Diacyl-sn-glycerol (1-(9Z)-octadecenoyl,2-(9Z)-hexadecenoyl, 18:1(9Z)/16:1(9Z)) + Phosphatidylcholine(16:0/18:1(9Z)) -> 1-16:0-2-lysophosphatidylcholine + Triacylglycerol (18:1(9Z)/16:1(9Z)/18:1(9Z))  (cytosol)
   Genes: PHATRDRAFT_49702

132. Phospholipid: diacylglycerol acyltransferase (18:1(9Z)/16:1(9Z)/18:1(9Z))
   1,2-Diacyl-sn-glycerol (1-(9Z)-octadecenoyl,2-(9Z)-hexadecenoyl, 18:1(9Z)/16:1(9Z)) + Phosphatidylcholine(16:1(9Z)/18:1(9Z)) -> 1-16:1(9Z)-2-lysophosphatidylcholine + Triacylglycerol (18:1(9Z)/16:1(9Z)/18:1(9Z))  (cytosol)
   Genes: PHATRDRAFT_49702

133. Phospholipid: diacylglycerol acyltransferase (18:1(9Z)/16:1(9Z)/18:1(9Z))
   1,2-Diacyl-sn-glycerol (1-(9Z)-octadecenoyl,2-(9Z)-hexadecenoyl, 18:1(9Z)/16:1(9Z)) + Phosphatidylcholine(18:0/18:1(9Z)) -> 1-18:0-2-lysophosphatidylcholine + Triacylglycerol (18:1(9Z)/16:1(9Z)/18:1(9Z))  (cytosol)
   Genes: PHATRDRAFT_49702

134. Phospholipid: diacylglycerol acyltransferase (18:1(9Z)/16:1(9Z)/18:1(9Z))
   1,2-Diacyl-sn-glycerol (1-(9Z)-octadecenoyl,2-(9Z)-hexadecenoyl, 18:1(9Z)/16:1(9Z)) + Phosphatidylcholine(18:1(9Z)/18:1(9Z)) -> 1-18:1(9Z)-2-lysophosphatidylcholine + Triacylglycerol (18:1(9Z)/16:1(9Z)/18:1(9Z))  (cytosol)
   Genes: PHATRDRAFT_49702

135. Phospholipid: diacylglycerol acyltransferase (18:1(9Z)/16:1(9Z)/18:1(9Z))
   1,2-Diacyl-sn-glycerol (1-(9Z)-octadecenoyl,2-(9Z)-hexadecenoyl, 18:1(9Z)/16:1(9Z)) + Phosphatidylcholine(20:5(5Z,8Z,11Z,14Z,17Z)/18:1(9Z)) -> 1-20:5(5Z,8Z,11Z,14Z,17Z)-2-lysophosphatidylcholine + Triacylglycerol (18:1(9Z)/16:1(9Z)/18:1(9Z))  (cytosol)
   Genes: PHATRDRAFT_49702

136. Phospholipid: diacylglycerol acyltransferase (18:1(9Z)/16:0/16:0)
   1,2-Diacyl-sn-glycerol (1-(9Z)-octadecenoyl,2-hexadecanoyl, 18:1(9Z)/16:0) + Phosphatidylethanolamine(18:1(9Z)/16:0) -> 1-Acyl-sn-glycero-3-phosphoethanolamine (n-C18:1) + Triacylglycerol (18:1(9Z)/16:0/16:0)  (cytosol)
   Genes: PHATRDRAFT_49702

137. Phospholipid: diacylglycerol acyltransferase (18:1(9Z)/16:0/16:0)
   1,2-Diacyl-sn-glycerol (1-(9Z)-octadecenoyl,2-hexadecanoyl, 18:1(9Z)/16:0) + Phosphatidylethanolamine(20:5(5Z,8Z,11Z,14Z,17Z)/16:0) -> 1-20:5(5Z,8Z,11Z,14Z,17Z)-2-lysophosphatidylethanolamine + Triacylglycerol (18:1(9Z)/16:0/16:0)  (cytosol)
   Genes: PHATRDRAFT_49702

138. Phospholipid: diacylglycerol acyltransferase (18:1(9Z)/16:0/16:0)
   1,2-Diacyl-sn-glycerol (1-(9Z)-octadecenoyl,2-hexadecanoyl, 18:1(9Z)/16:0) + Phosphatidylethanolamine(22:6(4Z,7Z,10Z,13Z,16Z,19Z)/16:0) -> 1-22:6(4Z,7Z,10Z,13Z,16Z,19Z)-2-lysophosphatidylethanolamine + Triacylglycerol (18:1(9Z)/16:0/16:0)  (cytosol)
   Genes: PHATRDRAFT_49702

139. Phospholipid: diacylglycerol acyltransferase (18:1(9Z)/16:0/16:0)
   1,2-Diacyl-sn-glycerol (1-(9Z)-octadecenoyl,2-hexadecanoyl, 18:1(9Z)/16:0) + Phosphatidylethanolamine(18:2(9Z,12Z)/16:0) -> 1-18:2(9Z,12Z)-2-lysophosphatidylethanolamine + Triacylglycerol (18:1(9Z)/16:0/16:0)  (cytosol)
   Genes: PHATRDRAFT_49702

140. Phospholipid: diacylglycerol acyltransferase (16:0/20:4(5Z,8Z,11Z,14Z)/16:0)
   1,2-Diacyl-sn-glycerol(16:0/20:4(5Z,8Z,11Z,14Z)) + Phosphatidylcholine(14:0/16:0) -> 1-14:0-2-lysophosphatidylcholine + Triacylglycerol (16:0/20:4(5Z,8Z,11Z,14Z)/16:0)  (cytosol)
   Genes: PHATRDRAFT_49702

141. Phospholipid: diacylglycerol acyltransferase (16:0/20:4(5Z,8Z,11Z,14Z)/16:0)
   1,2-Diacyl-sn-glycerol(16:0/20:4(5Z,8Z,11Z,14Z)) + Phosphatidylcholine(16:0/16:0) -> 1-16:0-2-lysophosphatidylcholine + Triacylglycerol (16:0/20:4(5Z,8Z,11Z,14Z)/16:0)  (cytosol)
   Genes: PHATRDRAFT_49702

142. Phospholipid: diacylglycerol acyltransferase (18:1(9Z)/16:1(9Z)/18:1(9Z))
   1,2-Diacyl-sn-glycerol (1-(9Z)-octadecenoyl,2-(9Z)-hexadecenoyl, 18:1(9Z)/16:1(9Z)) + Phosphatidylcholine(22:6(4Z,7Z,10Z,13Z,16Z,19Z)/18:1(9Z)) -> 1-22:6(4Z,7Z,10Z,13Z,16Z,19Z)-2-lysophosphatidylcholine + Triacylglycerol (18:1(9Z)/16:1(9Z)/18:1(9Z))  (cytosol)
   Genes: PHATRDRAFT_49702

143. Phospholipid: diacylglycerol acyltransferase (18:1(9Z)/16:1(9Z)/18:1(9Z))
   1,2-Diacyl-sn-glycerol (1-(9Z)-octadecenoyl,2-(9Z)-hexadecenoyl, 18:1(9Z)/16:1(9Z)) + Phosphatidylcholine(18:2(9Z,12Z)/18:1(9Z)) -> 1-18:2(9Z,12Z)-2-lysophosphatidylcholine + Triacylglycerol (18:1(9Z)/16:1(9Z)/18:1(9Z))  (cytosol)
   Genes: PHATRDRAFT_49702

144. Phospholipid: diacylglycerol acyltransferase (18:1(9Z)/16:1(9Z)/18:1(9Z))
   1,2-Diacyl-sn-glycerol (1-(9Z)-octadecenoyl,2-(9Z)-hexadecenoyl, 18:1(9Z)/16:1(9Z)) + Phosphatidylethanolamine(14:0/18:1(9Z)) -> 1-Acyl-sn-glycero-3-phosphoethanolamine (n-C14:0) + Triacylglycerol (18:1(9Z)/16:1(9Z)/18:1(9Z))  (cytosol)
   Genes: PHATRDRAFT_49702

145. Phospholipid: diacylglycerol acyltransferase (18:1(9Z)/16:1(9Z)/18:1(9Z))
   1,2-Diacyl-sn-glycerol (1-(9Z)-octadecenoyl,2-(9Z)-hexadecenoyl, 18:1(9Z)/16:1(9Z)) + Phosphatidylethanolamine(16:0/18:1(9Z)) -> 1-Acyl-sn-glycero-3-phosphoethanolamine (n-C16:0) + Triacylglycerol (18:1(9Z)/16:1(9Z)/18:1(9Z))  (cytosol)
   Genes: PHATRDRAFT_49702

146. Phospholipid: diacylglycerol acyltransferase (18:1(9Z)/16:1(9Z)/18:1(9Z))
   1,2-Diacyl-sn-glycerol (1-(9Z)-octadecenoyl,2-(9Z)-hexadecenoyl, 18:1(9Z)/16:1(9Z)) + Phosphatidylethanolamine(16:1(9Z)/18:1(9Z)) -> 1-Acyl-sn-glycero-3-phosphoethanolamine (n-C16:1) + Triacylglycerol (18:1(9Z)/16:1(9Z)/18:1(9Z))  (cytosol)
   Genes: PHATRDRAFT_49702

147. Phospholipid: diacylglycerol acyltransferase (16:0/20:4(5Z,8Z,11Z,14Z)/16:0)
   1,2-Diacyl-sn-glycerol(16:0/20:4(5Z,8Z,11Z,14Z)) + Phosphatidylcholine(16:1(9Z)/16:0) -> 1-16:1(9Z)-2-lysophosphatidylcholine + Triacylglycerol (16:0/20:4(5Z,8Z,11Z,14Z)/16:0)  (cytosol)
   Genes: PHATRDRAFT_49702

148. Phospholipid: diacylglycerol acyltransferase (16:0/20:4(5Z,8Z,11Z,14Z)/16:0)
   1,2-Diacyl-sn-glycerol(16:0/20:4(5Z,8Z,11Z,14Z)) + Phosphatidylcholine(18:0/16:0) -> 1-18:0-2-lysophosphatidylcholine + Triacylglycerol (16:0/20:4(5Z,8Z,11Z,14Z)/16:0)  (cytosol)
   Genes: PHATRDRAFT_49702

149. Phospholipid: diacylglycerol acyltransferase (16:0/20:4(5Z,8Z,11Z,14Z)/16:0)
   1,2-Diacyl-sn-glycerol(16:0/20:4(5Z,8Z,11Z,14Z)) + Phosphatidylcholine(18:1(9Z)/16:0) -> 1-18:1(9Z)-2-lysophosphatidylcholine + Triacylglycerol (16:0/20:4(5Z,8Z,11Z,14Z)/16:0)  (cytosol)
   Genes: PHATRDRAFT_49702

150. Phospholipid: diacylglycerol acyltransferase (16:0/20:4(5Z,8Z,11Z,14Z)/16:0)
   1,2-Diacyl-sn-glycerol(16:0/20:4(5Z,8Z,11Z,14Z)) + Phosphatidylcholine(20:5(5Z,8Z,11Z,14Z,17Z)/16:0) -> 1-20:5(5Z,8Z,11Z,14Z,17Z)-2-lysophosphatidylcholine + Triacylglycerol (16:0/20:4(5Z,8Z,11Z,14Z)/16:0)  (cytosol)
   Genes: PHATRDRAFT_49702

151. Phospholipid: diacylglycerol acyltransferase (16:0/20:4(5Z,8Z,11Z,14Z)/16:0)
   1,2-Diacyl-sn-glycerol(16:0/20:4(5Z,8Z,11Z,14Z)) + Phosphatidylcholine(22:6(4Z,7Z,10Z,13Z,16Z,19Z)/16:0) -> 1-22:6(4Z,7Z,10Z,13Z,16Z,19Z)-2-lysophosphatidylcholine + Triacylglycerol (16:0/20:4(5Z,8Z,11Z,14Z)/16:0)  (cytosol)
   Genes: PHATRDRAFT_49702

152. Phospholipid: diacylglycerol acyltransferase (18:1(9Z)/16:1(9Z)/18:1(9Z))
   1,2-Diacyl-sn-glycerol (1-(9Z)-octadecenoyl,2-(9Z)-hexadecenoyl, 18:1(9Z)/16:1(9Z)) + Phosphatidylethanolamine (18:0/18:1(9Z)) -> 1-Acyl-sn-glycero-3-phosphoethanolamine (n-C18:0) + Triacylglycerol (18:1(9Z)/16:1(9Z)/18:1(9Z))  (cytosol)
   Genes: PHATRDRAFT_49702

153. Phospholipid: diacylglycerol acyltransferase (18:1(9Z)/16:1(9Z)/18:1(9Z))
   1,2-Diacyl-sn-glycerol (1-(9Z)-octadecenoyl,2-(9Z)-hexadecenoyl, 18:1(9Z)/16:1(9Z)) + Phosphatidylethanolamine(18:1(9Z)/18:1(9Z)) -> 1-Acyl-sn-glycero-3-phosphoethanolamine (n-C18:1) + Triacylglycerol (18:1(9Z)/16:1(9Z)/18:1(9Z))  (cytosol)
   Genes: PHATRDRAFT_49702

154. Phospholipid: diacylglycerol acyltransferase (16:0/20:4(5Z,8Z,11Z,14Z)/16:0)
   1,2-Diacyl-sn-glycerol(16:0/20:4(5Z,8Z,11Z,14Z)) + Phosphatidylcholine(18:2(9Z,12Z)/16:0) -> 1-18:2(9Z,12Z)-2-lysophosphatidylcholine + Triacylglycerol (16:0/20:4(5Z,8Z,11Z,14Z)/16:0)  (cytosol)
   Genes: PHATRDRAFT_49702

155. Phospholipid: diacylglycerol acyltransferase (18:1(9Z)/16:1(9Z)/18:1(9Z))
   1,2-Diacyl-sn-glycerol (1-(9Z)-octadecenoyl,2-(9Z)-hexadecenoyl, 18:1(9Z)/16:1(9Z)) + Phosphatidylethanolamine(20:5(5Z,8Z,11Z,14Z,17Z)/18:1(9Z)) -> 1-20:5(5Z,8Z,11Z,14Z,17Z)-2-lysophosphatidylethanolamine + Triacylglycerol (18:1(9Z)/16:1(9Z)/18:1(9Z))  (cytosol)
   Genes: PHATRDRAFT_49702

156. Phospholipid: diacylglycerol acyltransferase (18:1(9Z)/16:1(9Z)/18:1(9Z))
   1,2-Diacyl-sn-glycerol (1-(9Z)-octadecenoyl,2-(9Z)-hexadecenoyl, 18:1(9Z)/16:1(9Z)) + Phosphatidylethanolamine(22:6(4Z,7Z,10Z,13Z,16Z,19Z)/18:1(9Z)) -> 1-22:6(4Z,7Z,10Z,13Z,16Z,19Z)-2-lysophosphatidylethanolamine + Triacylglycerol (18:1(9Z)/16:1(9Z)/18:1(9Z))  (cytosol)
   Genes: PHATRDRAFT_49702

157. Phospholipid: diacylglycerol acyltransferase (18:1(9Z)/16:1(9Z)/18:1(9Z))
   1,2-Diacyl-sn-glycerol (1-(9Z)-octadecenoyl,2-(9Z)-hexadecenoyl, 18:1(9Z)/16:1(9Z)) + Phosphatidylethanolamine(18:2(9Z,12Z)/18:1(9Z)) -> 1-18:2(9Z,12Z)-2-lysophosphatidylethanolamine + Triacylglycerol (18:1(9Z)/16:1(9Z)/18:1(9Z))  (cytosol)
   Genes: PHATRDRAFT_49702

158. Phospholipid: diacylglycerol acyltransferase (16:0/20:4(5Z,8Z,11Z,14Z)/16:0)
   1,2-Diacyl-sn-glycerol(16:0/20:4(5Z,8Z,11Z,14Z)) + Phosphatidylethanolamine(14:0/16:0) -> 1-Acyl-sn-glycero-3-phosphoethanolamine (n-C14:0) + Triacylglycerol (16:0/20:4(5Z,8Z,11Z,14Z)/16:0)  (cytosol)
   Genes: PHATRDRAFT_49702

159. Phospholipid: diacylglycerol acyltransferase (18:1(9Z)/16:0/16:0)
   1,2-Diacyl-sn-glycerol (1-(9Z)-octadecenoyl,2-hexadecanoyl, 18:1(9Z)/16:0) + Phosphatidylcholine(14:0/16:0) -> 1-14:0-2-lysophosphatidylcholine + Triacylglycerol (18:1(9Z)/16:0/16:0)  (cytosol)
   Genes: PHATRDRAFT_49702

160. Phospholipid: diacylglycerol acyltransferase (16:0/20:4(5Z,8Z,11Z,14Z)/16:0)
   1,2-Diacyl-sn-glycerol(16:0/20:4(5Z,8Z,11Z,14Z)) + Phosphatidylethanolamine (dihexadecanoyl, n-C16:0) -> 1-Acyl-sn-glycero-3-phosphoethanolamine (n-C16:0) + Triacylglycerol (16:0/20:4(5Z,8Z,11Z,14Z)/16:0)  (cytosol)
   Genes: PHATRDRAFT_49702

161. Phospholipid: diacylglycerol acyltransferase (18:1(9Z)/16:0/16:0)
   1,2-Diacyl-sn-glycerol (1-(9Z)-octadecenoyl,2-hexadecanoyl, 18:1(9Z)/16:0) + Phosphatidylcholine(16:0/16:0) -> 1-16:0-2-lysophosphatidylcholine + Triacylglycerol (18:1(9Z)/16:0/16:0)  (cytosol)
   Genes: PHATRDRAFT_49702

162. Phospholipid: diacylglycerol acyltransferase (18:1(9Z)/16:0/16:0)
   1,2-Diacyl-sn-glycerol (1-(9Z)-octadecenoyl,2-hexadecanoyl, 18:1(9Z)/16:0) + Phosphatidylcholine(16:1(9Z)/16:0) -> 1-16:1(9Z)-2-lysophosphatidylcholine + Triacylglycerol (18:1(9Z)/16:0/16:0)  (cytosol)
   Genes: PHATRDRAFT_49702

163. Phospholipid: diacylglycerol acyltransferase (16:0/20:4(5Z,8Z,11Z,14Z)/16:0)
   1,2-Diacyl-sn-glycerol(16:0/20:4(5Z,8Z,11Z,14Z)) + Phosphatidylethanolamine(16:1(9Z)/16:0) -> 1-Acyl-sn-glycero-3-phosphoethanolamine (n-C16:1) + Triacylglycerol (16:0/20:4(5Z,8Z,11Z,14Z)/16:0)  (cytosol)
   Genes: PHATRDRAFT_49702

164. Phospholipid: diacylglycerol acyltransferase (16:0/20:4(5Z,8Z,11Z,14Z)/16:0)
   1,2-Diacyl-sn-glycerol(16:0/20:4(5Z,8Z,11Z,14Z)) + Phosphatidylethanolamine(18:0/16:0) -> 1-Acyl-sn-glycero-3-phosphoethanolamine (n-C18:0) + Triacylglycerol (16:0/20:4(5Z,8Z,11Z,14Z)/16:0)  (cytosol)
   Genes: PHATRDRAFT_49702

165. Phospholipid: diacylglycerol acyltransferase (18:1(9Z)/16:0/16:0)
   1,2-Diacyl-sn-glycerol (1-(9Z)-octadecenoyl,2-hexadecanoyl, 18:1(9Z)/16:0) + Phosphatidylcholine(18:0/16:0) -> 1-18:0-2-lysophosphatidylcholine + Triacylglycerol (18:1(9Z)/16:0/16:0)  (cytosol)
   Genes: PHATRDRAFT_49702

166. Phospholipid: diacylglycerol acyltransferase (18:1(9Z)/16:0/16:0)
   1,2-Diacyl-sn-glycerol (1-(9Z)-octadecenoyl,2-hexadecanoyl, 18:1(9Z)/16:0) + Phosphatidylcholine(18:1(9Z)/16:0) -> 1-18:1(9Z)-2-lysophosphatidylcholine + Triacylglycerol (18:1(9Z)/16:0/16:0)  (cytosol)
   Genes: PHATRDRAFT_49702

167. Phospholipid: diacylglycerol acyltransferase (18:1(9Z)/16:0/16:0)
   1,2-Diacyl-sn-glycerol (1-(9Z)-octadecenoyl,2-hexadecanoyl, 18:1(9Z)/16:0) + Phosphatidylcholine(20:5(5Z,8Z,11Z,14Z,17Z)/16:0) -> 1-20:5(5Z,8Z,11Z,14Z,17Z)-2-lysophosphatidylcholine + Triacylglycerol (18:1(9Z)/16:0/16:0)  (cytosol)
   Genes: PHATRDRAFT_49702

168. Phospholipid: diacylglycerol acyltransferase (18:1(9Z)/16:0/16:0)
   1,2-Diacyl-sn-glycerol (1-(9Z)-octadecenoyl,2-hexadecanoyl, 18:1(9Z)/16:0) + Phosphatidylcholine(22:6(4Z,7Z,10Z,13Z,16Z,19Z)/16:0) -> 1-22:6(4Z,7Z,10Z,13Z,16Z,19Z)-2-lysophosphatidylcholine + Triacylglycerol (18:1(9Z)/16:0/16:0)  (cytosol)
   Genes: PHATRDRAFT_49702

169. Phospholipid: diacylglycerol acyltransferase (16:0/20:4(5Z,8Z,11Z,14Z)/16:0)
   1,2-Diacyl-sn-glycerol(16:0/20:4(5Z,8Z,11Z,14Z)) + Phosphatidylethanolamine(18:1(9Z)/16:0) -> 1-Acyl-sn-glycero-3-phosphoethanolamine (n-C18:1) + Triacylglycerol (16:0/20:4(5Z,8Z,11Z,14Z)/16:0)  (cytosol)
   Genes: PHATRDRAFT_49702

170. Phospholipid: diacylglycerol acyltransferase (16:0/20:4(5Z,8Z,11Z,14Z)/16:0)
   1,2-Diacyl-sn-glycerol(16:0/20:4(5Z,8Z,11Z,14Z)) + Phosphatidylethanolamine(20:5(5Z,8Z,11Z,14Z,17Z)/16:0) -> 1-20:5(5Z,8Z,11Z,14Z,17Z)-2-lysophosphatidylethanolamine + Triacylglycerol (16:0/20:4(5Z,8Z,11Z,14Z)/16:0)  (cytosol)
   Genes: PHATRDRAFT_49702

171. Phospholipid: diacylglycerol acyltransferase (16:0/20:4(5Z,8Z,11Z,14Z)/16:0)
   1,2-Diacyl-sn-glycerol(16:0/20:4(5Z,8Z,11Z,14Z)) + Phosphatidylethanolamine(22:6(4Z,7Z,10Z,13Z,16Z,19Z)/16:0) -> 1-22:6(4Z,7Z,10Z,13Z,16Z,19Z)-2-lysophosphatidylethanolamine + Triacylglycerol (16:0/20:4(5Z,8Z,11Z,14Z)/16:0)  (cytosol)
   Genes: PHATRDRAFT_49702

172. Phospholipid: diacylglycerol acyltransferase (16:0/20:4(5Z,8Z,11Z,14Z)/16:0)
   1,2-Diacyl-sn-glycerol(16:0/20:4(5Z,8Z,11Z,14Z)) + Phosphatidylethanolamine(18:2(9Z,12Z)/16:0) -> 1-18:2(9Z,12Z)-2-lysophosphatidylethanolamine + Triacylglycerol (16:0/20:4(5Z,8Z,11Z,14Z)/16:0)  (cytosol)
   Genes: PHATRDRAFT_49702

173. Phospholipid: diacylglycerol acyltransferase (16:1(9Z)/14:0/18:2(9Z,12Z))
   1,2-Diacyl-sn-glycerol(16:1(9Z)/14:0) + Phosphatidylcholine(14:0/18:2(9Z,12Z)) -> 1-14:0-2-lysophosphatidylcholine + Triacylglycerol (16:1(9Z)/14:0/18:2(9Z,12Z))  (cytosol)
   Genes: PHATRDRAFT_49702

174. Phospholipid: diacylglycerol acyltransferase (18:1(9Z)/16:0/16:0)
   1,2-Diacyl-sn-glycerol (1-(9Z)-octadecenoyl,2-hexadecanoyl, 18:1(9Z)/16:0) + Phosphatidylcholine(18:2(9Z,12Z)/16:0) -> 1-18:2(9Z,12Z)-2-lysophosphatidylcholine + Triacylglycerol (18:1(9Z)/16:0/16:0)  (cytosol)
   Genes: PHATRDRAFT_49702

175. Phospholipid: diacylglycerol acyltransferase (16:0/14:0/16:0)
   1,2-Diacyl-sn-glycerol(16:0/14:0) + Phosphatidylcholine(16:1(9Z)/16:0) -> 1-16:1(9Z)-2-lysophosphatidylcholine + Triacylglycerol (16:0/14:0/16:0)  (cytosol)
   Genes: PHATRDRAFT_49702

176. Phospholipid: diacylglycerol acyltransferase (18:2(9Z,12Z)/20:5(5Z,8Z,11Z,14Z,17Z)/20:4(5Z,8Z,11Z,14Z))
   1,2-Diacyl-sn-glycerol(18:2(9Z,12Z)/20:5(5Z,8Z,11Z,14Z,17Z)) + Phosphatidylcholine(18:1(9Z)/20:4(5Z,8Z,11Z,14Z)) -> 1-18:1(9Z)-2-lysophosphatidylcholine + Triacylglycerol (18:2(9Z,12Z)/20:5(5Z,8Z,11Z,14Z,17Z)/20:4(5Z,8Z,11Z,14Z))  (cytosol)
   Genes: PHATRDRAFT_49702

177. Phospholipid: diacylglycerol acyltransferase (18:2(9Z,12Z)/20:5(5Z,8Z,11Z,14Z,17Z)/20:4(5Z,8Z,11Z,14Z))
   1,2-Diacyl-sn-glycerol(18:2(9Z,12Z)/20:5(5Z,8Z,11Z,14Z,17Z)) + Phosphatidylcholine(20:5(5Z,8Z,11Z,14Z,17Z)/20:4(5Z,8Z,11Z,14Z)) -> 1-20:5(5Z,8Z,11Z,14Z,17Z)-2-lysophosphatidylcholine + Triacylglycerol (18:2(9Z,12Z)/20:5(5Z,8Z,11Z,14Z,17Z)/20:4(5Z,8Z,11Z,14Z))  (cytosol)
   Genes: PHATRDRAFT_49702

178. Phospholipid: diacylglycerol acyltransferase (18:2(9Z,12Z)/20:5(5Z,8Z,11Z,14Z,17Z)/20:4(5Z,8Z,11Z,14Z))
   1,2-Diacyl-sn-glycerol(18:2(9Z,12Z)/20:5(5Z,8Z,11Z,14Z,17Z)) + Phosphatidylcholine(22:6(4Z,7Z,10Z,13Z,16Z,19Z)/20:4(5Z,8Z,11Z,14Z)) -> 1-22:6(4Z,7Z,10Z,13Z,16Z,19Z)-2-lysophosphatidylcholine + Triacylglycerol (18:2(9Z,12Z)/20:5(5Z,8Z,11Z,14Z,17Z)/20:4(5Z,8Z,11Z,14Z))  (cytosol)
   Genes: PHATRDRAFT_49702

179. Phospholipid: diacylglycerol acyltransferase (18:2(9Z,12Z)/20:5(5Z,8Z,11Z,14Z,17Z)/20:4(5Z,8Z,11Z,14Z))
   1,2-Diacyl-sn-glycerol(18:2(9Z,12Z)/20:5(5Z,8Z,11Z,14Z,17Z)) + Phosphatidylethanolamine(14:0/20:4(5Z,8Z,11Z,14Z)) -> 1-Acyl-sn-glycero-3-phosphoethanolamine (n-C14:0) + Triacylglycerol (18:2(9Z,12Z)/20:5(5Z,8Z,11Z,14Z,17Z)/20:4(5Z,8Z,11Z,14Z))  (cytosol)
   Genes: PHATRDRAFT_49702

180. Phospholipid: diacylglycerol acyltransferase (18:2(9Z,12Z)/20:5(5Z,8Z,11Z,14Z,17Z)/20:4(5Z,8Z,11Z,14Z))
   1,2-Diacyl-sn-glycerol(18:2(9Z,12Z)/20:5(5Z,8Z,11Z,14Z,17Z)) + Phosphatidylethanolamine(16:0/20:4(5Z,8Z,11Z,14Z)) -> 1-Acyl-sn-glycero-3-phosphoethanolamine (n-C16:0) + Triacylglycerol (18:2(9Z,12Z)/20:5(5Z,8Z,11Z,14Z,17Z)/20:4(5Z,8Z,11Z,14Z))  (cytosol)
   Genes: PHATRDRAFT_49702

181. Phospholipid: diacylglycerol acyltransferase (18:2(9Z,12Z)/20:5(5Z,8Z,11Z,14Z,17Z)/20:4(5Z,8Z,11Z,14Z))
   1,2-Diacyl-sn-glycerol(18:2(9Z,12Z)/20:5(5Z,8Z,11Z,14Z,17Z)) + Phosphatidylethanolamine(16:1(9Z)/20:4(5Z,8Z,11Z,14Z)) -> 1-Acyl-sn-glycero-3-phosphoethanolamine (n-C16:1) + Triacylglycerol (18:2(9Z,12Z)/20:5(5Z,8Z,11Z,14Z,17Z)/20:4(5Z,8Z,11Z,14Z))  (cytosol)
   Genes: PHATRDRAFT_49702

182. Phospholipid: diacylglycerol acyltransferase (18:2(9Z,12Z)/20:5(5Z,8Z,11Z,14Z,17Z)/20:4(5Z,8Z,11Z,14Z))
   1,2-Diacyl-sn-glycerol(18:2(9Z,12Z)/20:5(5Z,8Z,11Z,14Z,17Z)) + Phosphatidylethanolamine(18:0/20:4(5Z,8Z,11Z,14Z)) -> 1-Acyl-sn-glycero-3-phosphoethanolamine (n-C18:0) + Triacylglycerol (18:2(9Z,12Z)/20:5(5Z,8Z,11Z,14Z,17Z)/20:4(5Z,8Z,11Z,14Z))  (cytosol)
   Genes: PHATRDRAFT_49702

183. Phospholipid: diacylglycerol acyltransferase (16:1(9Z)/14:0/18:2(9Z,12Z))
   1,2-Diacyl-sn-glycerol(16:1(9Z)/14:0) + Phosphatidylcholine(16:0/18:2(9Z,12Z)) -> 1-16:0-2-lysophosphatidylcholine + Triacylglycerol (16:1(9Z)/14:0/18:2(9Z,12Z))  (cytosol)
   Genes: PHATRDRAFT_49702

184. Phospholipid: diacylglycerol acyltransferase (16:1(9Z)/14:0/18:2(9Z,12Z))
   1,2-Diacyl-sn-glycerol(16:1(9Z)/14:0) + Phosphatidylcholine(16:1(9Z)/18:2(9Z,12Z)) -> 1-16:1(9Z)-2-lysophosphatidylcholine + Triacylglycerol (16:1(9Z)/14:0/18:2(9Z,12Z))  (cytosol)
   Genes: PHATRDRAFT_49702

185. Phospholipid: diacylglycerol acyltransferase (16:1(9Z)/14:0/18:2(9Z,12Z))
   1,2-Diacyl-sn-glycerol(16:1(9Z)/14:0) + Phosphatidylcholine(18:0/18:2(9Z,12Z)) -> 1-18:0-2-lysophosphatidylcholine + Triacylglycerol (16:1(9Z)/14:0/18:2(9Z,12Z))  (cytosol)
   Genes: PHATRDRAFT_49702

186. Phospholipid: diacylglycerol acyltransferase (16:1(9Z)/14:0/18:2(9Z,12Z))
   1,2-Diacyl-sn-glycerol(16:1(9Z)/14:0) + Phosphatidylcholine(18:2(9Z,12Z)/18:2(9Z,12Z)) -> 1-18:2(9Z,12Z)-2-lysophosphatidylcholine + Triacylglycerol (16:1(9Z)/14:0/18:2(9Z,12Z))  (cytosol)
   Genes: PHATRDRAFT_49702

187. Phospholipid: diacylglycerol acyltransferase (16:1(9Z)/14:0/18:2(9Z,12Z))
   1,2-Diacyl-sn-glycerol(16:1(9Z)/14:0) + Phosphatidylcholine(18:1(9Z)/18:2(9Z,12Z)) -> 1-18:1(9Z)-2-lysophosphatidylcholine + Triacylglycerol (16:1(9Z)/14:0/18:2(9Z,12Z))  (cytosol)
   Genes: PHATRDRAFT_49702

188. Phospholipid: diacylglycerol acyltransferase (16:1(9Z)/14:0/18:2(9Z,12Z))
   1,2-Diacyl-sn-glycerol(16:1(9Z)/14:0) + Phosphatidylcholine(20:5(5Z,8Z,11Z,14Z,17Z)/18:2(9Z,12Z)) -> 1-20:5(5Z,8Z,11Z,14Z,17Z)-2-lysophosphatidylcholine + Triacylglycerol (16:1(9Z)/14:0/18:2(9Z,12Z))  (cytosol)
   Genes: PHATRDRAFT_49702

189. Phospholipid: diacylglycerol acyltransferase (16:1(9Z)/14:0/18:2(9Z,12Z))
   1,2-Diacyl-sn-glycerol(16:1(9Z)/14:0) + Phosphatidylcholine(22:6(4Z,7Z,10Z,13Z,16Z,19Z)/18:2(9Z,12Z)) -> 1-22:6(4Z,7Z,10Z,13Z,16Z,19Z)-2-lysophosphatidylcholine + Triacylglycerol (16:1(9Z)/14:0/18:2(9Z,12Z))  (cytosol)
   Genes: PHATRDRAFT_49702

190. Phospholipid: diacylglycerol acyltransferase (16:1(9Z)/14:0/18:2(9Z,12Z))
   1,2-Diacyl-sn-glycerol(16:1(9Z)/14:0) + Phosphatidylethanolamine(14:0/18:2(9Z,12Z)) -> 1-Acyl-sn-glycero-3-phosphoethanolamine (n-C14:0) + Triacylglycerol (16:1(9Z)/14:0/18:2(9Z,12Z))  (cytosol)
   Genes: PHATRDRAFT_49702

191. Phospholipid: diacylglycerol acyltransferase (16:1(9Z)/14:0/18:2(9Z,12Z))
   1,2-Diacyl-sn-glycerol(16:1(9Z)/14:0) + Phosphatidylethanolamine(16:0/18:2(9Z,12Z)) -> 1-Acyl-sn-glycero-3-phosphoethanolamine (n-C16:0) + Triacylglycerol (16:1(9Z)/14:0/18:2(9Z,12Z))  (cytosol)
   Genes: PHATRDRAFT_49702

192. Phospholipid: diacylglycerol acyltransferase (16:1(9Z)/14:0/18:2(9Z,12Z))
   1,2-Diacyl-sn-glycerol(16:1(9Z)/14:0) + Phosphatidylethanolamine(16:1(9Z)/18:2(9Z,12Z)) -> 1-Acyl-sn-glycero-3-phosphoethanolamine (n-C16:1) + Triacylglycerol (16:1(9Z)/14:0/18:2(9Z,12Z))  (cytosol)
   Genes: PHATRDRAFT_49702

193. Phospholipid: diacylglycerol acyltransferase (16:1(9Z)/14:0/18:2(9Z,12Z))
   1,2-Diacyl-sn-glycerol(16:1(9Z)/14:0) + Phosphatidylethanolamine(18:0/18:2(9Z,12Z)) -> 1-Acyl-sn-glycero-3-phosphoethanolamine (n-C18:0) + Triacylglycerol (16:1(9Z)/14:0/18:2(9Z,12Z))  (cytosol)
   Genes: PHATRDRAFT_49702

194. Phospholipid: diacylglycerol acyltransferase (16:1(9Z)/14:0/18:2(9Z,12Z))
   1,2-Diacyl-sn-glycerol(16:1(9Z)/14:0) + Phosphatidylethanolamine(18:2(9Z,12Z)/18:2(9Z,12Z)) -> 1-18:2(9Z,12Z)-2-lysophosphatidylethanolamine + Triacylglycerol (16:1(9Z)/14:0/18:2(9Z,12Z))  (cytosol)
   Genes: PHATRDRAFT_49702

195. Phospholipid: diacylglycerol acyltransferase (16:1(9Z)/14:0/18:2(9Z,12Z))
   1,2-Diacyl-sn-glycerol(16:1(9Z)/14:0) + Phosphatidylethanolamine(18:1(9Z)/18:2(9Z,12Z)) -> 1-Acyl-sn-glycero-3-phosphoethanolamine (n-C18:1) + Triacylglycerol (16:1(9Z)/14:0/18:2(9Z,12Z))  (cytosol)
   Genes: PHATRDRAFT_49702

196. Phospholipid: diacylglycerol acyltransferase (16:1(9Z)/14:0/18:2(9Z,12Z))
   1,2-Diacyl-sn-glycerol(16:1(9Z)/14:0) + Phosphatidylethanolamine(20:5(5Z,8Z,11Z,14Z,17Z)/18:2(9Z,12Z)) -> 1-20:5(5Z,8Z,11Z,14Z,17Z)-2-lysophosphatidylethanolamine + Triacylglycerol (16:1(9Z)/14:0/18:2(9Z,12Z))  (cytosol)
   Genes: PHATRDRAFT_49702

197. Phospholipid: diacylglycerol acyltransferase (16:1(9Z)/14:0/18:2(9Z,12Z))
   1,2-Diacyl-sn-glycerol(16:1(9Z)/14:0) + Phosphatidylethanolamine(22:6(4Z,7Z,10Z,13Z,16Z,19Z)/18:2(9Z,12Z)) -> 1-22:6(4Z,7Z,10Z,13Z,16Z,19Z)-2-lysophosphatidylethanolamine + Triacylglycerol (16:1(9Z)/14:0/18:2(9Z,12Z))  (cytosol)
   Genes: PHATRDRAFT_49702

198. Phospholipid: diacylglycerol acyltransferase (16:0/16:0/18:2(9Z,12Z))
   1,2-Diacyl-sn-glycerol (dihexadecanoyl, n-C16:0) + Phosphatidylcholine(14:0/18:2(9Z,12Z)) -> 1-14:0-2-lysophosphatidylcholine + Triacylglycerol (16:0/16:0/18:2(9Z,12Z))  (cytosol)
   Genes: PHATRDRAFT_49702

199. Phospholipid: diacylglycerol acyltransferase (16:0/16:0/18:2(9Z,12Z))
   1,2-Diacyl-sn-glycerol (dihexadecanoyl, n-C16:0) + Phosphatidylcholine(16:0/18:2(9Z,12Z)) -> 1-16:0-2-lysophosphatidylcholine + Triacylglycerol (16:0/16:0/18:2(9Z,12Z))  (cytosol)
   Genes: PHATRDRAFT_49702

200. Phospholipid: diacylglycerol acyltransferase (16:0/16:0/18:2(9Z,12Z))
   1,2-Diacyl-sn-glycerol (dihexadecanoyl, n-C16:0) + Phosphatidylcholine(16:1(9Z)/18:2(9Z,12Z)) -> 1-16:1(9Z)-2-lysophosphatidylcholine + Triacylglycerol (16:0/16:0/18:2(9Z,12Z))  (cytosol)
   Genes: PHATRDRAFT_49702

201. Phospholipid: diacylglycerol acyltransferase (16:0/16:0/18:2(9Z,12Z))
   1,2-Diacyl-sn-glycerol (dihexadecanoyl, n-C16:0) + Phosphatidylcholine(18:0/18:2(9Z,12Z)) -> 1-18:0-2-lysophosphatidylcholine + Triacylglycerol (16:0/16:0/18:2(9Z,12Z))  (cytosol)
   Genes: PHATRDRAFT_49702

202. Phospholipid: diacylglycerol acyltransferase (18:2(9Z,12Z)/20:5(5Z,8Z,11Z,14Z,17Z)/20:4(5Z,8Z,11Z,14Z))
   1,2-Diacyl-sn-glycerol(18:2(9Z,12Z)/20:5(5Z,8Z,11Z,14Z,17Z)) + Phosphatidylethanolamine(18:2(9Z,12Z)/20:4(5Z,8Z,11Z,14Z)) -> 1-18:2(9Z,12Z)-2-lysophosphatidylethanolamine + Triacylglycerol (18:2(9Z,12Z)/20:5(5Z,8Z,11Z,14Z,17Z)/20:4(5Z,8Z,11Z,14Z))  (cytosol)
   Genes: PHATRDRAFT_49702

203. Phospholipid: diacylglycerol acyltransferase (18:2(9Z,12Z)/20:5(5Z,8Z,11Z,14Z,17Z)/20:4(5Z,8Z,11Z,14Z))
   1,2-Diacyl-sn-glycerol(18:2(9Z,12Z)/20:5(5Z,8Z,11Z,14Z,17Z)) + Phosphatidylethanolamine(18:1(9Z)/20:4(5Z,8Z,11Z,14Z)) -> 1-Acyl-sn-glycero-3-phosphoethanolamine (n-C18:1) + Triacylglycerol (18:2(9Z,12Z)/20:5(5Z,8Z,11Z,14Z,17Z)/20:4(5Z,8Z,11Z,14Z))  (cytosol)
   Genes: PHATRDRAFT_49702

204. Phospholipid: diacylglycerol acyltransferase (18:2(9Z,12Z)/20:5(5Z,8Z,11Z,14Z,17Z)/20:4(5Z,8Z,11Z,14Z))
   1,2-Diacyl-sn-glycerol(18:2(9Z,12Z)/20:5(5Z,8Z,11Z,14Z,17Z)) + Phosphatidylethanolamine(20:5(5Z,8Z,11Z,14Z,17Z)/20:4(5Z,8Z,11Z,14Z)) -> 1-20:5(5Z,8Z,11Z,14Z,17Z)-2-lysophosphatidylethanolamine + Triacylglycerol (18:2(9Z,12Z)/20:5(5Z,8Z,11Z,14Z,17Z)/20:4(5Z,8Z,11Z,14Z))  (cytosol)
   Genes: PHATRDRAFT_49702

205. Phospholipid: diacylglycerol acyltransferase (18:2(9Z,12Z)/20:5(5Z,8Z,11Z,14Z,17Z)/20:4(5Z,8Z,11Z,14Z))
   1,2-Diacyl-sn-glycerol(18:2(9Z,12Z)/20:5(5Z,8Z,11Z,14Z,17Z)) + Phosphatidylethanolamine(22:6(4Z,7Z,10Z,13Z,16Z,19Z)/20:4(5Z,8Z,11Z,14Z)) -> 1-22:6(4Z,7Z,10Z,13Z,16Z,19Z)-2-lysophosphatidylethanolamine + Triacylglycerol (18:2(9Z,12Z)/20:5(5Z,8Z,11Z,14Z,17Z)/20:4(5Z,8Z,11Z,14Z))  (cytosol)
   Genes: PHATRDRAFT_49702

206. Phospholipid: diacylglycerol acyltransferase (18:2(9Z,12Z)/20:5(5Z,8Z,11Z,14Z,17Z)/18:2(9Z,12Z))
   1,2-Diacyl-sn-glycerol(18:2(9Z,12Z)/20:5(5Z,8Z,11Z,14Z,17Z)) + Phosphatidylcholine(14:0/18:2(9Z,12Z)) -> 1-14:0-2-lysophosphatidylcholine + Triacylglycerol (18:2(9Z,12Z)/20:5(5Z,8Z,11Z,14Z,17Z)/18:2(9Z,12Z))  (cytosol)
   Genes: PHATRDRAFT_49702

207. Phospholipid: diacylglycerol acyltransferase (18:2(9Z,12Z)/20:5(5Z,8Z,11Z,14Z,17Z)/18:2(9Z,12Z))
   1,2-Diacyl-sn-glycerol(18:2(9Z,12Z)/20:5(5Z,8Z,11Z,14Z,17Z)) + Phosphatidylcholine(16:0/18:2(9Z,12Z)) -> 1-16:0-2-lysophosphatidylcholine + Triacylglycerol (18:2(9Z,12Z)/20:5(5Z,8Z,11Z,14Z,17Z)/18:2(9Z,12Z))  (cytosol)
   Genes: PHATRDRAFT_49702

208. Phospholipid: diacylglycerol acyltransferase (18:2(9Z,12Z)/20:5(5Z,8Z,11Z,14Z,17Z)/18:2(9Z,12Z))
   1,2-Diacyl-sn-glycerol(18:2(9Z,12Z)/20:5(5Z,8Z,11Z,14Z,17Z)) + Phosphatidylcholine(16:1(9Z)/18:2(9Z,12Z)) -> 1-16:1(9Z)-2-lysophosphatidylcholine + Triacylglycerol (18:2(9Z,12Z)/20:5(5Z,8Z,11Z,14Z,17Z)/18:2(9Z,12Z))  (cytosol)
   Genes: PHATRDRAFT_49702

209. Phospholipid: diacylglycerol acyltransferase (18:2(9Z,12Z)/20:5(5Z,8Z,11Z,14Z,17Z)/18:2(9Z,12Z))
   1,2-Diacyl-sn-glycerol(18:2(9Z,12Z)/20:5(5Z,8Z,11Z,14Z,17Z)) + Phosphatidylcholine(18:0/18:2(9Z,12Z)) -> 1-18:0-2-lysophosphatidylcholine + Triacylglycerol (18:2(9Z,12Z)/20:5(5Z,8Z,11Z,14Z,17Z)/18:2(9Z,12Z))  (cytosol)
   Genes: PHATRDRAFT_49702

210. Phospholipid: diacylglycerol acyltransferase (18:2(9Z,12Z)/20:5(5Z,8Z,11Z,14Z,17Z)/18:2(9Z,12Z))
   1,2-Diacyl-sn-glycerol(18:2(9Z,12Z)/20:5(5Z,8Z,11Z,14Z,17Z)) + Phosphatidylcholine(18:2(9Z,12Z)/18:2(9Z,12Z)) -> 1-18:2(9Z,12Z)-2-lysophosphatidylcholine + Triacylglycerol (18:2(9Z,12Z)/20:5(5Z,8Z,11Z,14Z,17Z)/18:2(9Z,12Z))  (cytosol)
   Genes: PHATRDRAFT_49702

211. Phospholipid: diacylglycerol acyltransferase (18:2(9Z,12Z)/20:5(5Z,8Z,11Z,14Z,17Z)/18:2(9Z,12Z))
   1,2-Diacyl-sn-glycerol(18:2(9Z,12Z)/20:5(5Z,8Z,11Z,14Z,17Z)) + Phosphatidylcholine(18:1(9Z)/18:2(9Z,12Z)) -> 1-18:1(9Z)-2-lysophosphatidylcholine + Triacylglycerol (18:2(9Z,12Z)/20:5(5Z,8Z,11Z,14Z,17Z)/18:2(9Z,12Z))  (cytosol)
   Genes: PHATRDRAFT_49702

212. Phospholipid: diacylglycerol acyltransferase (18:2(9Z,12Z)/20:5(5Z,8Z,11Z,14Z,17Z)/18:2(9Z,12Z))
   1,2-Diacyl-sn-glycerol(18:2(9Z,12Z)/20:5(5Z,8Z,11Z,14Z,17Z)) + Phosphatidylcholine(20:5(5Z,8Z,11Z,14Z,17Z)/18:2(9Z,12Z)) -> 1-20:5(5Z,8Z,11Z,14Z,17Z)-2-lysophosphatidylcholine + Triacylglycerol (18:2(9Z,12Z)/20:5(5Z,8Z,11Z,14Z,17Z)/18:2(9Z,12Z))  (cytosol)
   Genes: PHATRDRAFT_49702

213. Phospholipid: diacylglycerol acyltransferase (18:2(9Z,12Z)/20:5(5Z,8Z,11Z,14Z,17Z)/18:2(9Z,12Z))
   1,2-Diacyl-sn-glycerol(18:2(9Z,12Z)/20:5(5Z,8Z,11Z,14Z,17Z)) + Phosphatidylcholine(22:6(4Z,7Z,10Z,13Z,16Z,19Z)/18:2(9Z,12Z)) -> 1-22:6(4Z,7Z,10Z,13Z,16Z,19Z)-2-lysophosphatidylcholine + Triacylglycerol (18:2(9Z,12Z)/20:5(5Z,8Z,11Z,14Z,17Z)/18:2(9Z,12Z))  (cytosol)
   Genes: PHATRDRAFT_49702

214. Phospholipid: diacylglycerol acyltransferase (18:2(9Z,12Z)/20:5(5Z,8Z,11Z,14Z,17Z)/18:2(9Z,12Z))
   1,2-Diacyl-sn-glycerol(18:2(9Z,12Z)/20:5(5Z,8Z,11Z,14Z,17Z)) + Phosphatidylethanolamine(14:0/18:2(9Z,12Z)) -> 1-Acyl-sn-glycero-3-phosphoethanolamine (n-C14:0) + Triacylglycerol (18:2(9Z,12Z)/20:5(5Z,8Z,11Z,14Z,17Z)/18:2(9Z,12Z))  (cytosol)
   Genes: PHATRDRAFT_49702

Subsystem: Triacylglycerol biosynthesis